Pathway: NAD(+) biosynthesis
Organism: Carboxydothermus hydrogenoformans (strain ATCC BAA-161 / DSM 6008 / Z-2901)

Class: Cofactor biosynthesis

Sub-pathway: deamido-NAD(+) from nicotinate D-ribonucleotide
Step 1 of 1: Probable nicotinate-nucleotide adenylyltransferase, gene nadD (CHY_0388), UniProt Q3AF34, EC 2.7.7.18
  nicotinate beta-D-ribonucleotide + ATP + H(+) = deamido-NAD(+) + diphosphate [RHEA:22860]
  Function: Catalyzes the reversible adenylation of nicotinate mononucleotide (NaMN) to nicotinic acid adenine dinucleotide (NaAD).
  Evidence for the pathway: by sequence model

Sub-pathway: NAD(+) from deamido-NAD(+) (ammonia route)
Step 1 of 1: NH(3)-dependent NAD(+) synthetase, gene nadE (CHY_1526), UniProt Q3ABX6, EC 6.3.1.5
  deamido-NAD(+) + NH4(+) + ATP = AMP + diphosphate + NAD(+) + H(+) [RHEA:21188]
  Function: Catalyzes the ATP-dependent amidation of deamido-NAD to form NAD. Uses ammonia as a nitrogen source.
  Evidence for the pathway: by sequence model
